VTI1 (SGD:S000004810)
GO-CAM causal activity model. Organism: Saccharomyces cerevisiae S288C.

Annotated activities:
- VTI1 has SNAP receptor activity [direct assay: PMID 19805279]
- VTI1 acts in vacuole fusion, non-autophagic [mutant phenotype: PMID 10385523]
- VTI1 acts in vesicle fusion [direct assay: PMID 11739407]
- VTI1 acts in macroautophagy [mutant phenotype: PMID 11694599]
- VTI1 acts in Golgi to vacuole transport [mutant phenotype: PMID 9199167]
- VTI1 acts in intra-Golgi vesicle-mediated transport [mutant phenotype: PMID 9398683]
Other statements:
- VTI1 (located in Golgi membrane) [direct assay: PMID 9398683]
- VTI1 (located in fungal-type vacuole membrane) [high throughput direct assay: PMID 26928762]
- VTI1 (part of SNARE complex) [physical interaction: PMID 10397773]